# CD79B antigen
KEGG ortholog K06507
Symbol: CD79B, IGB

Pathways:
- B cell receptor signaling pathway (map04662)

Diseases:
- Agammaglobulinemias (H00085)
- Primary central nervous system lymphoma (H02424)
- Diffuse large B-cell lymphoma, not otherwise specified (H02434)

Functional classification:
- KEGG Orthology (KO) > Brite Hierarchies > Protein families: signaling and cellular processes > CD molecules
- CD molecules > Proteins

Genes in model organisms:
- Homo sapiens (human): CD79B
- Mus musculus (house mouse): Cd79b
- Rattus norvegicus (rat): Cd79b
- Danio rerio (zebrafish): cd79b

References:
- Muller B et al. Cloning and sequencing of the cDNA encoding the human homologue of the murine immunoglobulin-associated protein B29. Eur J Immunol 22:1621-5 (1992) PMID:1534761
- Luisiri P et al. Cooperativity and segregation of function within the Ig-alpha/beta heterodimer of the B cell antigen receptor complex. J Biol Chem 271:5158-63 (1996) PMID:8617796
